new_820648_820823 regulon
Bacillus subtilis subsp. subtilis str. 168, Abasy Atlas

Repressed targets (1):
- yfmG (BSU07480), hypothetical protein: weak evidence
